Organism: Homo sapiens

Subunits
Ski oncogene (SKI, UniProt P12755). May play a role in terminal differentiation of skeletal muscle cells but not in the determination of cells to the myogenic lineage. Functions as a repressor of TGF-beta signaling.
Mothers against decapentaplegic homolog 2 (SMAD2, UniProt Q15796). Receptor-regulated SMAD (R-SMAD) that is an intracellular signal transducer and transcriptional modulator activated by TGF-beta (transforming growth factor) and activin type 1 receptor kinases. Binds the TRE element in the promoter region of many genes that are regulated by TGF-beta and, on formation of the SMAD2/SMAD4 complex, activates transcription. May act as a tumor suppressor in colorectal carcinoma. Positively regulates PDPK1 kinase activity by stimulating its dissociation from the 14-3-3 protein YWHAQ which acts as a negative regulator.

Enzyme or complex: SMAD2-SKI complex